Organism: Homo sapiens
Assembly: Homodimer

Components:
PFKFB1 (6-phosphofructo-2-kinase/fructose-2,6-bisphosphatase 1, UniProt P16118), 2 copies

EC: 2.7.1.105, 3.1.3.46
Rhea reactions: RHEA:15653, RHEA:17289
Reactome: R-HSA-71786, R-HSA-163745
Evidence: physical interaction evidence used in manual assertion (ECO:0000353); intact:EBI-709820
References: PMID 15581487, PMID 12379646

Complex: 6-phosphofructo-2-kinase/fructose-2,6-biphosphatase 1 complex
Complex Portal accession: CPX-1992
Also called: PFK-2:FDPase-2; 6PF-2-K:Fru-2,6-P2ASE liver isozyme; PF2K-Pase1 complex

Catalyzes the synthesis and degradation of fructose 2,6-bisphosphate, therefore required for both glycolysis and gluconeogenesis. Regulated in the long term at the transcriptional level but the acute response is controlled by the phosphorylation state of Ser-32.

Gene Ontology: glycolytic process (GO:0006096); fructose-2,6-bisphosphate 2-phosphatase activity (GO:0004331); 6-phosphofructo-2-kinase/fructose-2,6-biphosphatase 1 complex (GO:0043540); fructose 2,6-bisphosphate metabolic process (GO:0006003); gluconeogenesis (GO:0006094); 6-phosphofructo-2-kinase activity (GO:0003873)